SynGO synapse annotation of Rnf220
GO-CAM causal activity model. Organism: Mus musculus.
Rationale: Figure 2: RNF220 is present in synaptosomal, but not PSD, biochemical fractions prepared from hippocampal tissue. RNF220-knockout significantly affected relative abundance levels of GluA1 and 2 (GRIA1, GRIA2). Figure 3: RNF220 regulates excitatory synaptic transmission and plasticity. "We next examined the regulation of synaptic plasticity by RNF220 by inducing LTP (long-term potentiation) of the CA1 pyramidal neurons from RNF220 cKO mice and control littermates. It was shown that the potentiation of AMPAR-mediated EPSCs was significantly impaired in RNF220 depletion neurons (RNF220 KO, 239.69 ± 22.94% baseline; control, 442.02 ± 51.04% baseline; Fig. 3D). Together, all these data indicate that RNF220 regulates postsynaptic AMPAR expression to affect excitatory synaptic transmission and plasticity." Figure 4: RNF220 directly ubiquitinates AMPARs to regulate excitatory synaptic activity. Figure 5: "Together, these results indicate that RNF220 is an E3 ubiquitin ligase for AMPARs to control protein stability and regulate excitatory synaptic transmission." Figure 6: RNF220 regulation of synaptic activity involves ubiquitination of both GluA1 and GluA2 receptors. Figure 7: "Together, these results indicate that the ubiquitination regulatory mechanism by RNF220 is also involved in neuronal surface expression of AMPARs." authors conclude: "In this study, we find that RNF220 is an E3 ubiquitin ligase for AMPARs to repress their expression on neuronal surface and synapse.". Experimental description: Results, Figure 2 legend; "Western blot analyses of the expression levels of indicated synaptic proteins in the total lysates and synaptosomal and PSD fractions from hippocampus of Emx1-Cre;RNF220fl/fl mice (n = 4)" antibody: anti-RNF220 (1:200; Sigma-Aldrich, catalog no. HPA027578)
Gene products: Rnf220

Annotated activities:
1. activity of Rnf220 [PMID 36179027]
   part of: regulation of postsynaptic neurotransmitter receptor internalization (occurs in glutamatergic synapse (part of hippocampal formation)) [PMID 36179027]